Regulon: IdeR regulon
Species: Eubacterium eligens ATCC 27750
Database: RegPrecise 3
Biological process: Iron homeostasis
Effector: Iron ion, (Fe2+)
Regulator family: DtxR
Regulator locus tag: EUBELI_20503
Regulog: IdeR - Clostridia-3
Regulator type: Transcription factor
Regulation mode: repressor
Size: 11 genes in 4 operons
Method: comparative genomics reconstruction; positions are relative to the first gene's start codon

Regulated operons:
Operon feoB-EUBELI_00575-fur-EUBELI_00577-COG2217
  Site: CAGGTTAGCATAATCTAATTAA at -89 (score 5.4)
  feoB (EUBELI_00574): Ferrous iron transport protein B
  EUBELI_00575: hypothetical protein
  fur (EUBELI_00576): Transcriptional regulator for iron transport and metabolism, Fur family
  EUBELI_00577: hypothetical protein
  COG2217 (EUBELI_00578): Cation transporting ATPase
Operon EUBELI_00572-feoA
  Site: ACCATTAGAATATACTAACCGA at -29 (score 5.8)
  EUBELI_00572: hypothetical protein
  feoA (EUBELI_00573): Ferrous iron transport protein A
Operon PF10087-EUBELI_00570-COG0716
  Site: ATAGTTAGTTAAAGCTAACTGA at -112 (score 4.9)
  PF10087 (EUBELI_00569): Uncharacterized protein conserved in bacteria
  EUBELI_00570: hypothetical protein
  COG0716 (EUBELI_00571): Flavodoxins
Operon eno
  Sites: AATTTATGTGTATACAAACTAA at -176 (score 4.3); AAAGTTAGAAGAAACTAACTTA at -55 (score 5.9)
  eno (EUBELI_01395): Enolase (EC 4.2.1.11)
